WWP1 (WW domain containing E3 ubiquitin protein ligase 1)
Signalling relations curated in SPIKE. Organism: Homo sapiens.

- Interacts with: LAPTM5 (IP) [PMID 15231748, 16713569]; CPSF6 (IP) [PMID 16189514, 16713569]; ZNF638 (IP) [PMID 16189514, 16713569]; EWSR1 (IP) [PMID 16189514, 16713569]; DIDO1 (IP) [PMID 16713569]; DAZAP2 (IP) [PMID 16189514, 16713569]; SMAD5 (IP) [PMID 15231748, 16713569]; ATN1 (IP) [PMID 16713569]; RNF11 (IP) [PMID 15231748, 16713569]; WBP1 (IP) [PMID 16713569]; KLF2 (IP) [PMID 16713569]